Havcr2: innate immunity interactions
Curated in InnateDB. Organism: Mus musculus.

- Havcr2 interacts with Lgals9 (physical association). coimmunoprecipitation, T cell, T-lymphoma cell line, PMID 16286920